Peripheral dopamine (DA) production and actions
Anti-Inflammatory Effects of Peripheral Dopamine. Shaun C. Moore, et al. Int J Mol Sci. 2023 Sep;24(18):13816. PMC10530375, F1

Peripheral dopamine (DA) production and actions. In the lung, alveolar type II epithelial cells can synthesize DA, which attenuates lung tissue injury, neutrophil infiltration, and inhibits inflammatory cytokine response through inhibition of NLRP3-signaling pathways. DA may also modulate ventilation by acting on dopamine D1 (D1R) and D2 (D2R) receptors in the arteries of the lung. In the liver, aromatic l-amino acid decarboxylase (AADC) is expressed, and DA is produced by hepatocytes. D2R can modulate the regulation of components of the cytochrome P450 (CYP450). Moreover, DA may protect the liver from acute injury. In the pancreas, DA is synthesized mainly in β-cells that intracellularly express TH and AADC and regulate insulin production in these cells. DA reduces the increased expression of inflammatory cytokines (TNFα, IL-1β, and IL-6) induced by cholecystokinin in acute experimental pancreatitis. In the intestines, DA is abundant in the mucosal cell layer; the epithelial cells of the intestinal mucosa are rich in AADC and circulating DOPA is taken up to produce DA. DA reduces the inflammation in human inflammatory bowel disease.

Automatic matches of the figure's words to Homo sapiens gene names (unchecked): DRD1, DRD2, NLRP3, TH, DDC, IL1A, IL1B, IL6
